Curated chemical-gene interactions, Comparative Toxicogenomics Database
Organism: organism not stated

Interactions in context:
- [the compound binds to Copper] which results in increased degradation of APP protein modified form (PMID 17680773)
- [the compound binds to Zinc] which results in increased degradation of APP protein modified form (PMID 17680773)

Compound: Iodoquinol (MeSH D004103)
